MNXR130237: glutathione transferase

Reaction: Ketoprofenyl-acyl-CoA (MNXM168053) + glutathione (MNXM490899) = Ketoprofenyl-S-acyl-glutathione (MNXM168054) + CoA (MNXM727276)
Not balanced or not checked.
Compounds:
- Ketoprofenyl-acyl-CoA (MNXM168053; sabiorkM:26172)
- glutathione (MNXM490899; chebi:57925), C10H16N3O6S, charge -1, SMILES [NH3+][C@@H](CCC(=O)N[C@@H](CS)C(=O)NCC(=O)[O-])C(=O)[O-]
- Ketoprofenyl-S-acyl-glutathione (MNXM168054; sabiorkM:26171)
- CoA (MNXM727276; chebi:57287), C21H32N7O16P3S, charge -4, SMILES CC(C)(COP(=O)([O-])OP(=O)([O-])OC[C@H]1O[C@@H](N2C=NC3=C2N=CN=C3N)[C@H](O)[C@@H]1OP(=O)([O-])[O-])[C@@H](O)C(=O)NCCC(=O)NCCS
EC numbers: 2.5.1.18 (glutathione transferase)

The same reaction in each source database:
- SABIO-RK 11079: Reduced glutathione + Ketoprofenyl-acyl-CoA = Coenzyme A + Ketoprofenyl-S-acyl-glutathione
